zeaxanthin-beta-D-diglucoside biosynthesis (MetaCyc pathway; reactions matched in BKMS-react)

1. UDP-alpha-D-glucose + zeaxanthin = H+ + zeaxanthin-beta-D-glucoside + UDP
   enzyme: zeaxanthin glucosyltransferase (EC 2.4.1.276)
   note: This is one of two reactions catalyzed by the enzyme.  The overall reaction is  |FRAME: RXN-12230|; natural substrates
   ids: MetaCyc RXN-10672
2. UDP-alpha-D-glucose + zeaxanthin-beta-D-glucoside = H+ + zeaxanthin bis(beta-D-glucoside) + UDP
   enzyme: zeaxanthin glucosyltransferase (EC 2.4.1.276)
   note: This is one of two reactions catalyzed by the enzyme.  The overall reaction is  |FRAME: RXN-12230|; natural substrates
   ids: MetaCyc RXN-10673
Gene names in square brackets are Swiss-Prot proteins with that EC number.